Regulon: trcR regulon
Organism: Mycobacterium tuberculosis H37Rv
Source: Abasy Atlas
Regulator gene: two component transcriptional regulator TrcR

Activated targets (5):
- PE22, PE family protein PE22: weak evidence
- trcR, two component transcriptional regulator TrcR: weak evidence
- bioF2, 8-amino-7-oxononanoate synthase: weak evidence
- whiB4, transcriptional regulator WhiB4: weak evidence
- mtcA2, carbonic anhydrase: weak evidence

Repressed targets (27):
- Rv1204c, hypothetical protein: weak evidence
- Rv2525c, hypothetical protein: weak evidence
- Rv0078A, hypothetical protein: weak evidence
- fas, fatty acid synthase: weak evidence
- Rv2952, phthiotriol/phenolphthiotriol dimycocerosates methyltransferase: weak evidence
- glmU, bifunctional UDP-N-acetylglucosamine pyrophosphorylase/glucosamine-1-phosphate N-acetyltransferase: weak evidence
- Rv0430, hypothetical protein: weak evidence
- Rv0996, transmembrane protein: weak evidence
- Rv1158c, hypothetical protein: weak evidence
- mec, CysO-cysteine peptidase: weak evidence
- Rv3237c, hypothetical protein: weak evidence
- fadD2, fatty-acid--CoA ligase FadD2: weak evidence
- log, hypothetical protein: weak evidence
- cyp135B1, cytochrome P450 Cyp135B1: weak evidence
- Rv3706c, proline-rich protein: weak evidence
- Rv1812c, dehydrogenase: weak evidence
- lppW, alanine-rich lipoprotein LppW: weak evidence
- vapB17, antitoxin VapB17: weak evidence
- Rv2387, hypothetical protein: weak evidence
- Rv3762c, hydrolase: weak evidence
- Rv1728c, hypothetical protein: weak evidence
- pks16, polyketide synthase: weak evidence
- Rv0426c, transmembrane protein: weak evidence
- PE15, PE family protein PE15: weak evidence
- Rv0269c, hypothetical protein: weak evidence
- pntAa, NAD(P) transhydrogenase subunit alpha PntAa: weak evidence
- topA, DNA topoisomerase I: weak evidence

Targets with no stated sign (269):
- Rv0323c, hypothetical protein: weak evidence
- hsaA, flavin-dependent monooxygenase oxygenase subunit HsaA: weak evidence
- Rv3863, alanine-rich protein: weak evidence
- hadB, (3R)-hydroxyacyl-ACP dehydratase subunit HadB: weak evidence
- Rv2618, hypothetical protein: weak evidence
- Rv2990c, hypothetical protein: weak evidence
- PPE9: weak evidence
- Rv3405c, HTH-type transcriptional regulator: weak evidence
- Rv1487, hypothetical protein: weak evidence
- Rv1486c, hypothetical protein: weak evidence
- PPE7, PPE family protein PPE7: weak evidence
- Rv0839, hypothetical protein: weak evidence
- rpsB, 30S ribosomal protein S2: weak evidence
- Rv3225c, GCN5-like N-acetyltransferase: weak evidence
- Rv3294c, hypothetical protein: weak evidence
- gmhA, phosphoheptose isomerase: weak evidence
- atsA, arylsulfatase AtsA: weak evidence
- yrbE3A, integral membrane protein: weak evidence
- Rv0077c, oxidoreductase: weak evidence
- mce3R, transcriptional repressor Mce3R: weak evidence
- Rv1894c, hypothetical protein: weak evidence
- Rv1268c, hypothetical protein: weak evidence
- mmsA, methylmalonate-semialdehyde dehydrogenase: weak evidence
- ctpB, cation-transporter P-type ATPase B: weak evidence
- atpE, ATP synthase subunit C: weak evidence
- Rv0145, S-adenosylmethionine-dependent methyltransferase: weak evidence
- Rv1019, transcriptional regulator: weak evidence
- PE27, PE family protein PE27: weak evidence
- ctpJ, cation transporter ATPase J: weak evidence
- Rv0268c, hypothetical protein: weak evidence
- Rv1404, transcriptional regulator: weak evidence
- Rv0023, transcriptional regulator: weak evidence
- Rv2132, hypothetical protein: weak evidence
- leuD, 3-isopropylmalate dehydratase small subunit: weak evidence
- ppe32, PPE family protein PPE32: weak evidence
- leuC, 3-isopropylmalate dehydratase large subunit: weak evidence
- mmpL1, transmembrane transport protein MmpL1: weak evidence
- Rv1645c, hypothetical protein: weak evidence
- Rv3378c, diterpene synthase: weak evidence
- fadE22, acyl-CoA dehydrogenase FadE22: weak evidence
- pimE, polyprenol-phosphate-mannose-dependent alpha-(1-2)-phosphatidylinositol pentamannoside mannosyltransferase: weak evidence
- Rv1936, monooxygenase: weak evidence
- espR, ESX-1 transcriptional regulator EspR: weak evidence
- Rv3359, oxidoreductase: weak evidence
- Rv2023A, pseudo: weak evidence
- Rv3179, hypothetical protein: weak evidence
- Rv3900c, alanine-rich protein: weak evidence
- Rv3424c, hypothetical protein: weak evidence
- Rv2708c, hypothetical protein: weak evidence
- Rv1048c, hypothetical protein: weak evidence
- Rv1726, oxidoreductase: weak evidence
- mtb12, low molecular weight antigen MTB12: weak evidence
- glnA2, glutamine synthetase: weak evidence
- ftsW, lipid II flippase FtsW: weak evidence
- Rv1533, monooxygenase: weak evidence
- hbhA, heparin binding hemagglutinin HbhA: weak evidence
- Rv0331, dehydrogenase/reductase: weak evidence
- Rv2633c, hypothetical protein: weak evidence
- ftsZ, cell division protein FtsZ: weak evidence
- Rv0500A, DNA-binding protein: weak evidence
- hemA, glutamyl-tRNA reductase: weak evidence
- Rv0653c, transcriptional regulator: weak evidence
- fadE5, acyl-CoA dehydrogenase FadE5: weak evidence
- PE_PGRS62, PE-PGRS family protein PE_PGRS62: weak evidence
- Rv3728, membrane protein: weak evidence
- Rv0412c, membrane protein: weak evidence
- lppL, lipoprotein LppL: weak evidence
- Rv0057, hypothetical protein: weak evidence
- lppP, lipoprotein LppP: weak evidence
- Rv2508c, integral membrane protein: weak evidence
- Rv3488, hypothetical protein: weak evidence
- Rv3008, hypothetical protein: weak evidence
- Rv1873, hypothetical protein: weak evidence
- rplF, 50S ribosomal protein L6: weak evidence
- acpM, meromycolate extension acyl carrier protein: weak evidence
- Rv1856c, oxidoreductase: weak evidence
- echA1, enoyl-CoA hydratase EchA1: weak evidence
- Rv2197c, transmembrane protein: weak evidence
- mazE3, antitoxin MazE3: weak evidence
- Rv1986, amino-acid transporter: weak evidence
- mazE1, antitoxin MazE1: weak evidence
- Rv1230c, membrane protein: weak evidence
- Rv3660c, hypothetical protein: weak evidence
- Rv3142c, hypothetical protein: weak evidence
- vapC15, ribonuclease VapC15: weak evidence
- alr, alanine racemase: weak evidence
- murD, UDP-N-acetylmuramoylalanine--D-glutamate ligase: weak evidence
- Rv3903c, alanine/proline-rich protein: weak evidence
- Rv0328, transcriptional regulator: weak evidence
- pks2, phthioceranic/hydroxyphthioceranic acid synthase: weak evidence
- Rv2390c, hypothetical protein: weak evidence
- trmB, tRNA (guanine-N(7)-)-methyltransferase: weak evidence
- Rv0203, hypothetical protein: weak evidence
- mce1C, Mce family protein Mce1C: weak evidence
- Rv1509, hypothetical protein: weak evidence
- mce1A, Mce family protein Mce1A: weak evidence
- mce1F, Mce family protein Mce1F: weak evidence
- fadE24, acyl-CoA dehydrogenase FadE24: weak evidence
- Rv3836, hypothetical protein: weak evidence
- Rv1211, hypothetical protein: weak evidence
- Rv1979c, permease: weak evidence
- cyp135A1, cytochrome P450 Cyp135A1: weak evidence
- fadD5, fatty-acid--CoA ligase FadD5: weak evidence
- Rv2645, hypothetical protein: weak evidence
- Rv1861, transmembrane protein: weak evidence
- vapB48, antitoxin VapB48: weak evidence
- grcC2, polyprenyl-diphosphate synthase GrcC: weak evidence
- Rv3406, dioxygenase: weak evidence
- ppe2, PPE family protein PPE2: weak evidence
- mmr, multidrug resistance protein Mmr: weak evidence
- cysQ, 3'-phosphoadenosine 5'-phosphate phosphatase: weak evidence
- Rv1104: weak evidence
- tuf, elongation factor Tu: weak evidence
- PPE41, PPE family protein PPE41: weak evidence
- etfA, electron transfer flavoprotein subunit alpha: weak evidence
- Rv3902c, hypothetical protein: weak evidence
- Rv2331, hypothetical protein: weak evidence
- Rv0518, hypothetical protein: weak evidence
- Rv1532c, hypothetical protein: weak evidence
- Rv1995, hypothetical protein: weak evidence
- Rv2100, hypothetical protein: weak evidence
- Rv3922c, membrane protein insertion efficiency factor: weak evidence
- mazE6, antitoxin MazE6: weak evidence
- fadD32, long-chain-fatty-acid--AMP ligase FadD32: weak evidence
- Rv3035, hypothetical protein: weak evidence
- vapC24, ribonuclease VapC24: weak evidence
- hsp, heat shock protein: weak evidence
- mazF1, toxin MazF1: weak evidence
- pheS, phenylalanine--tRNA ligase subunit alpha: weak evidence
- Rv1572c: weak evidence
- Rv0458, aldehyde dehydrogenase: weak evidence
- espG2, ESX-2 secretion-associated protein EspG2: weak evidence
- Rv3844, transposase: weak evidence
- Rv0987, adhesion component ABC transporter permease: weak evidence
- PPE52, PPE family protein PPE52: weak evidence
- Rv3655c, hypothetical protein: weak evidence
- mce2B: weak evidence
- nmtR, HTH-type transcriptional regulator NmtR: weak evidence
- sseC1, hypothetical protein: weak evidence
- eccD5, ESX-5 type VII secretion system protein EccD: weak evidence
- lprK, Mce family lipoprotein LprK: weak evidence
- vapB6, antitoxin VapB6: weak evidence
- Rv3143, response regulator: weak evidence
- fba, fructose-bisphosphate aldolase: weak evidence
- lldD, L-lactate dehydrogenase: weak evidence
- Rv1588c, hypothetical protein: weak evidence
- fadD26, fatty-acid--CoA ligase FadD26: weak evidence
- tcrX, two component transcriptional regulator TcrX: weak evidence
- Rv1893, hypothetical protein: weak evidence
- mutT3, 8-oxo-dGTP diphosphatase: weak evidence
- Rv1050, oxidoreductase: weak evidence
- dnaJ2, chaperone protein DnaJ: weak evidence
- Rv0502, hypothetical protein: weak evidence
- vapB35, antitoxin VapB35: weak evidence
- Rv2099c, pseudo: weak evidence
- pflA, pyruvate formate lyase activating protein PflA: weak evidence
- Rv0830, S-adenosylmethionine-dependent methyltransferase: weak evidence
- lsr2, iron-regulated H-NS-like protein: weak evidence
- Rv1117, hypothetical protein: weak evidence
- mscL, large-conductance ion mechanosensitive channel: weak evidence
- Rv1374c, hypothetical protein: weak evidence
- Rv2307A, glycine-rich protein: weak evidence
- Rv1503c, pseudo: weak evidence
- relJ, antitoxin RelJ: weak evidence
- Rv3656c, hypothetical protein: weak evidence
- phoP, two component system response transcriptional positive regulator PhoP: weak evidence
- Rv0488, amino-acid transporter: weak evidence
- Rv0245, oxidoreductase: weak evidence
- Rv2709, transmembrane protein: weak evidence
- fhaA, FHA domain-containing protein FhaA: weak evidence
- panD, aspartate 1-decarboxylase: weak evidence
- hmp, 3-ketosteroid-9-alpha-hydroxylase reductase subunit: weak evidence
- infB, translation initiation factor IF-2: weak evidence
- esxN, ESAT-6 like protein EsxN: weak evidence
- Rv2700, alanine-rich protein: weak evidence
- esxQ, ESAT-6 like protein EsxQ: weak evidence
- esxR, ESAT-6 like protein EsxR: weak evidence
- esxS, ESAT-6 like protein EsxS: weak evidence
- PE27A: weak evidence
- Rv1702c, hypothetical protein: weak evidence
- Rv2517c, hypothetical protein: weak evidence
- Rv3269, hypothetical protein: weak evidence
- Rv3427c, transposase: weak evidence
- Rv1592c, hypothetical protein: weak evidence
- sepF, cell division protein SepF: weak evidence
- Rv0457c, peptidase: weak evidence
- Rv2307B, glycine-rich protein: weak evidence
- Rv2617c, transmembrane protein: weak evidence
- vapB24, antitoxin VapB24: weak evidence
- Rv2991, hypothetical protein: weak evidence
- vapB20, antitoxin VapB20: weak evidence
- dnaA, chromosomal replication initiator protein DnaA: weak evidence
- vapC20, ribonuclease VapC20: weak evidence
- dnaB, replicative DNA helicase: weak evidence
- PE34, PE family protein PE34: weak evidence
- cmtR, HTH-type transcriptional regulator CmtR: weak evidence
- Rv3096, hypothetical protein: weak evidence
- Rv3857c, membrane protein: weak evidence
- Rv1573, phage protein: weak evidence
- Rv0078, transcriptional regulator: weak evidence
- Rv1574, phage protein: weak evidence
- Rv0789c, hypothetical protein: weak evidence
- Rv2742c, arginine-rich protein: weak evidence
- efpA, MFS-type transporter EfpA: weak evidence
- purT, phosphoribosylglycinamide formyltransferase PurT: weak evidence
- Rv0257, hypothetical protein: weak evidence
- mazF3, mRNA interferase MazF3: weak evidence
- Rv0004, hypothetical protein: weak evidence
- Rv1375, hypothetical protein: weak evidence
- vapC51, hypothetical protein: weak evidence
- fabD, malonyl CoA-acyl carrier protein transacylase: weak evidence
- fabG, short-chain type dehydrogenase/reductase: weak evidence
- gca, GDP-mannose 4,6-dehydratase: weak evidence
- Rv3230c, stearoyl-CoA 9-desaturase electron transfer partner: weak evidence
- ppe66, PPE family protein PPE66: weak evidence
- desA3, stearoyl-CoA 9-desaturase: weak evidence
- desA1, acyl-ACP desaturase DesA: weak evidence
- Rv2989, transcriptional regulator: weak evidence
- ansP1, L-asparagine permease: weak evidence
- ripA, peptidoglycan endopeptidase RipA: weak evidence
- PE_PGRS32, PE-PGRS family protein PE_PGRS32: weak evidence
- Rv3661, hypothetical protein: weak evidence
- Rv0654, carotenoid cleavage oxygenase: weak evidence
- Rv2331A, hypothetical protein: weak evidence
- vapB12, antitoxin VapB12: weak evidence
- vapB13, antitoxin VapB13: weak evidence
- vapB15, antitoxin VapB15: weak evidence
- Rv3360, hypothetical protein: weak evidence
- tgs2, diacyglycerol O-acyltransferase: weak evidence
- sthA, pyridine nucleotide transhydrogenase: weak evidence
- Rv0485, transcriptional regulator: weak evidence
- ppe38, PPE family protein PPE38: weak evidence
- PE_PGRS54, PE-PGRS family protein PE_PGRS54: weak evidence
- ppe61, PPE family protein PPE61: weak evidence
- Rv1460, transcriptional regulator: weak evidence
- Rv3034c, acetyltransferase: weak evidence
- Rv2137c, hypothetical protein: weak evidence
- csm2, CRISPR type III-associated protein Csm2: weak evidence
- Rv0047c, hypothetical protein: weak evidence
- yidC, membrane protein insertase YidC: weak evidence
- whiB5, transcriptional regulator WhiB5: weak evidence
- Rv0221, diacyglycerol O-acyltransferase: weak evidence
- whiB1, transcriptional regulator WhiB1: weak evidence
- nrdB, ribonucleoside-diphosphate reductase subunit beta NrdB: weak evidence
- whiB2, transcriptional regulator WhiB2: weak evidence
- Rv1403c, methyltransferase: weak evidence
- ppe59, PPE family protein PPE59: weak evidence
- Rv0324, transcriptional regulator: weak evidence
- alkB, transmembrane alkane 1-monooxygenase AlkB: weak evidence
- Rv2827c, hypothetical protein: weak evidence
- lat, L-lysine-epsilon aminotransferase: weak evidence
- sigE, ECF RNA polymerase sigma factor SigE: weak evidence
- Rv1459c, alpha-(1->6)-mannopyranosyltransferase: weak evidence
- ppe57, PPE family protein PPE57: weak evidence
- Rv3415c, hypothetical protein: weak evidence
- wag31, cell wall synthesis protein Wag31: weak evidence
- ligB, DNA ligase: weak evidence
- modA, molybdate ABC transporter substrate-binding lipoprotein ModA: weak evidence
- Rv2098c, pseudo: weak evidence
- clpP2, ATP-dependent CLP protease proteolytic subunit 2: weak evidence
- xthA, exodeoxyribonuclease III protein XthA: weak evidence
- Rv1419, hypothetical protein: weak evidence
- senX3, two component sensor histidine kinase SenX3: weak evidence
- fadA2, acetyl-CoA acetyltransferase FadA: weak evidence
- mce1R, transcriptional regulator Mce1R: weak evidence
- ppe24, PPE family protein PPE24: weak evidence
- PE17, PE family protein PE17: weak evidence
- mce1B, Mce family protein Mce1B: weak evidence
- Rv2148c, hypothetical protein: weak evidence
